Intermediate-acting sulfonamide
KEGG drug group DG01785

[Class]
* Antibacterial
* DG01787  Sulfonamide antibacterial

[Members]
* Sulfamethoxazole
* D00447  Sulfamethoxazole (JP19/USP/INN)
* D01601  Acetylsulfamethoxazole (JAN)
* Sulfadiazine
* D00587  Sulfadiazine (JAN/USP/INN)  <US>
* D05949  Sulfadiazine sodium (USP)
* D00433  Sulfadiazine, silver (USP); Sulfadiazine silver (JP19)  <JP/US>
* D02516  Sulfamoxole (USAN/INN)

[Comment]
* ATC code: J01EC
